anxa6 (ZFIN:ZDB-GENE-030707-3)
GO-CAM causal activity model. Organism: Danio rerio.

Annotated activities:
- anxa6 acts causally upstream of or within plasma membrane repair [PMID 22421042]